Reaction: 1,2-Diacyl-sn-glycerol(20:5(5Z,8Z,11Z,14Z,17Z)/20:5(5Z,8Z,11Z,14Z,17Z)) (MNXM1091561) + Phosphatidylcholine(18:0/22:6(4Z,7Z,10Z,13Z,16Z,19Z)) (MNXM1093761) = 1-18:0-2-lysophosphatidylcholine (MNXM1091651) + Triacylglycerol (20:5(5Z,8Z,11Z,14Z,17Z)/20:5(5Z,8Z,11Z,14Z,17Z)/22:6(4Z,7Z,10Z,13Z,16Z,19Z)) (MNXM1094233)
Not balanced or not checked.
Compounds:
- 1,2-Diacyl-sn-glycerol(20:5(5Z,8Z,11Z,14Z,17Z)/20:5(5Z,8Z,11Z,14Z,17Z)) (MNXM1091561; biggM:12dgr205n3)
- Phosphatidylcholine(18:0/22:6(4Z,7Z,10Z,13Z,16Z,19Z)) (MNXM1093761; biggM:pc180226n3)
- 1-18:0-2-lysophosphatidylcholine (MNXM1091651; biggM:1agpc180)
- Triacylglycerol (20:5(5Z,8Z,11Z,14Z,17Z)/20:5(5Z,8Z,11Z,14Z,17Z)/22:6(4Z,7Z,10Z,13Z,16Z,19Z)) (MNXM1094233; biggM:tag205n3205n3226n3)

The same reaction in each source database:
- BiGG: 1-18:0-2-lysophosphatidylcholine + Triacylglycerol (20:5(5Z,8Z,11Z,14Z,17Z)/20:5(5Z,8Z,11Z,14Z,17Z)/22:6(4Z,7Z,10Z,13Z,16Z,19Z)) = 1,2-Diacyl-sn-glycerol(20:5(5Z,8Z,11Z,14Z,17Z)/20:5(5Z,8Z,11Z,14Z,17Z)) + Phosphatidylcholine(18:0/22:6(4Z,7Z,10Z,13Z,16Z,19Z))

Names: Phospholipid: diacylglycerol acyltransferase (20:5(5Z,8Z,11Z,14Z,17Z)/20:5(5Z,8Z,11Z,14Z,17Z)/22:6(4Z,7Z,10Z,13Z,16Z,19Z))

Source identifiers: BiGG PLDAGAT_EPA_EPA_DHA_PC_4_c
MetaNetX MNXR161103
